Caption: The regulatory model controlling brown coloration by the MYB113 transcription factor. Light-responsive factor PIF4 binds to the G-Box region in the promoter of MYB113 to drive its expression. Afterward, MYB113 forms a protein complex with TT8 and activates the expression of anthocyanin biosynthesis genes, leading to the accumulation of anthocyanin and PA. The increased pigmentation produces red foliated cotton and brown fiber. Coding genes are depicted as bars with line and arrow showing promoter and transcription direction, respectively. Proteins are represented with circles.
Paper: A genetic pathway for naturally colored cotton production. Lijuan Zhou, et al. Plant Physiol. 2022 Jul;189(3):1190-1191. PMC9237704, F1
Pathway figure: Genetic pathway for naturally colored cotton production
